bisphenol F
Drosophila melanogaster, Comparative Toxicogenomics Database, MeSH C000611646

Effects on cell and tissue processes:
- bisphenol F results in decreased larval development (PMID 37269611)
- bisphenol F affects mushroom body development (PMID 37269611)
